Type: protein
Organism: Homo sapiens

Curated causal relations that act on it:
1. MPHOSPH10 (U3 small nucleolar ribonucleoprotein protein MPP10) up-regulates the activity of [this protein] by binding.
  Evidence (PMID 28813493; in vitro): Mpp10 represents a platform for the interaction of multiple factors within the 90S pre-ribosome. In eukaryotes, ribosome assembly is a highly complex process that involves more than 200 assembly factors that ensure the folding, modification and processing of the different rRNA species as well as the timely association of ribosomal proteins. One of these factors, Mpp10 associates with Imp3 and [this protein] to form a complex that is essential for the normal production of the 18S rRNA.

Regulated entity: IMP4
Identifier: Q96G21
Protein name: U3 small nucleolar ribonucleoprotein protein IMP4